Arsa, arylsulfatase A (Mus musculus)

Lipid-related gene in the LIPID MAPS Proteome Database (LMP002038). Gene ID 11883. UniProt P50428.

Synonyms: AS-A; ASA; AW212749; As-2; As2; TISP73
Alternate names: arylsulfatase A; cerebroside-sulfatase
Map Location: 15 15 E
EC Number: 3.1.6.8
Catalytic Activity: A cerebroside 3-sulfate + H(2)O = a cerebroside + sulfate.
Cofactor: Name=Ca(2+); Xref=ChEBI:CHEBI:29108; Evidence={ECO:0000250}; Note=Binds 1 Ca(2+) ion per subunit. {ECO:0000250};
Function: Hydrolyzes cerebroside sulfate.
Ptm: The conversion to 3-oxoalanine (also known as C- formylglycine, FGly), of a serine or cysteine residue in prokaryotes and of a cysteine residue in eukaryotes, is critical for catalytic activity. {ECO:0000250}.
Similarity: Belongs to the sulfatase family. {ECO:0000305}.
Subcellular Location: Lysosome.
Subunit: Homodimer at neutral pH and homooctamer at acidic pH. Exists both as a single chain of 58 kDa (component A) or as a chain of 50 kDa (component B) linked by disulfide bond(s) to a 7 kDa chain (component C). Interacts with SUMF1 (By similarity). {ECO:0000250}.
KEGG pathways: Lysosome; Sphingolipid metabolism
Reactome pathways: Glycosphingolipid metabolism; The activation of arylsulfatases
GO function: arylsulfatase activity (IEA); calcium ion binding (ISS); cerebroside-sulfatase activity (IEA); sulfuric ester hydrolase activity (ISO)
GO process: autophagy (IEA); binding of sperm to zona pellucida (IMP); central nervous system development (IEA); response to estrogen (IEA); response to ethanol (IEA); response to methylmercury (IEA); response to nutrient (IEA); response to pH (IEA)
GO component: acrosomal vesicle (IEA); endosome (IEA); extracellular space (IEA); extracellular vesicular exosome (IEA); extrinsic component of external side of plasma membrane (IEA); integral component of membrane (IDA); lysosome (IEA); plasma membrane (IDA)
Domains: Alkaline phosphatase-like, alpha/beta/alpha; Alkaline-phosphatase-like, core domain; Sulfatase; Sulfatase, conserved site